KCNK2: innate immunity interactions
Curated in InnateDB. Organism: Homo sapiens.

- EGR1 interacts with KCNK2 (physical association; KCNK2 dna). chromatin immunoprecipitation assay, prostate cancer cell line, PMID 19032775